Decrease, knickkopf gene leads to Decrease, Prevent chitin degradation by chitinases
Key event relationship 2754, AOP-Wiki
Upstream event: Decrease, knickkopf gene
Downstream event: Decrease, Prevent chitin degradation by chitinases

Part of:
- Knickkopf leading to mortality (AOP 467)